Pik3cd, phosphatidylinositol-4,5-bisphosphate 3-kinase, catalytic subunit delta (Rattus norvegicus)
============================================================

Lipid-related gene in the LIPID MAPS Proteome Database (LMP013539). Gene ID 366508. UniProt D4A5Q1.

Alternate names: phosphatidylinositol 4,5-bisphosphate 3-kinase catalytic subunit delta isoform; catalytic phosphatidylinositol 3-kinase delta; phosphoinositide-3-kinase, catalytic, delta polypeptide; phosphatidylinositol 3-kinase catalytic delta polypeptide; phosphatidylinositol-4,5-bisphosphate 3-kinase catalytic subunit delta isoform;
Map Location: 5q36
Similarity: Contains PI3K/PI4K domain
Similarity: Contains PIK helical domain
KEGG pathways: Acute myeloid leukemia; Adrenergic signaling in cardiomyocytes; Aldosterone-regulated sodium reabsorption; Amoebiasis; AMPK signaling pathway; Apoptosis; Bacterial invasion of epithelial cells; B cell receptor signaling pathway; cAMP signaling pathway; Carbohydrate digestion and absorption; cGMP-PKG signaling pathway; Chagas disease (American trypanosomiasis); Chemokine signaling pathway; Cholinergic synapse; Chronic myeloid leukemia; Colorectal cancer; Endometrial cancer; Epstein-Barr virus infection; ErbB signaling pathway; Estrogen signaling pathway; Fc epsilon RI signaling pathway; Fc gamma R-mediated phagocytosis; Focal adhesion; FoxO signaling pathway; Glioma; Hepatitis B; Hepatitis C; HIF-1 signaling pathway; HTLV-I infection; Inflammatory mediator regulation of TRP channels; Influenza A; Inositol phosphate metabolism; Insulin signaling pathway; Jak-STAT signaling pathway; Leukocyte transendothelial migration; Measles; Melanoma; mTOR signaling pathway; Natural killer cell mediated cytotoxicity; Neurotrophin signaling pathway; Non-alcoholic fatty liver disease (NAFLD); Non-small cell lung cancer; Osteoclast differentiation; Oxytocin signaling pathway; Pancreatic cancer; Pathways in cancer; Phosphatidylinositol signaling system; PI3K-Akt signaling pathway; Platelet activation; Progesterone-mediated oocyte maturation; Prolactin signaling pathway; Prostate cancer; Proteoglycans in cancer; Rap1 signaling pathway; Ras signaling pathway; Regulation of actin cytoskeleton; Renal cell carcinoma; Signaling pathways regulating pluripotency of stem cells; Small cell lung cancer; T cell receptor signaling pathway; Thyroid hormone signaling pathway; TNF signaling pathway; Toll-like receptor signaling pathway; Toxoplasmosis; Type II diabetes mellitus; VEGF signaling pathway; Viral carcinogenesis
Reactome pathways: Adaptive Immune System; Antigen activates B Cell Receptor (BCR) leading to generation of second messengers; Constitutive PI3K/AKT Signaling in Cancer; Cytokine Signaling in Immune system; DAP12 interactions; DAP12 signaling; Disease; Downstream signaling events of B Cell Receptor (BCR); Downstream signaling of activated FGFR; Downstream signal transduction; Fc epsilon receptor (FCERI) signaling; GAB1 signalosome; Immune System; Innate Immune System; Interleukin-2 signaling; Interleukin-3, 5 and GM-CSF signaling; Interleukin receptor SHC signaling; Metabolism; Metabolism of lipids and lipoproteins; NGF signalling via TRKA from the plasma membrane; Phospholipid metabolism; PI3K/AKT activation; PI3K/AKT Signaling in Cancer; PI-3K cascade; PI3K events in ERBB2 signaling; PI3K events in ERBB4 signaling; PI Metabolism; PIP3 activates AKT signaling; Regulation of signaling by CBL; Role of LAT2/NTAL/LAB on calcium mobilization; Signaling by EGFR; Signaling by EGFR in Cancer; Signaling by ERBB2; Signaling by ERBB4; Signaling by FGFR; Signaling by FGFR in disease; Signaling by Interleukins; Signaling by PDGF; Signaling by SCF-KIT; Signaling by the B Cell Receptor (BCR); Signalling by NGF; Signal Transduction; Synthesis of PIPs at the plasma membrane
GO function: 1-phosphatidylinositol-3-kinase activity (IBA); 1-phosphatidylinositol-4-phosphate 3-kinase activity (IBA); ATP binding (IEA); phosphatidylinositol-4,5-bisphosphate 3-kinase activity (IBA)
GO process: B cell activation (IEA); B cell homeostasis (IEA); cell surface receptor signaling pathway (IEA); phosphatidylinositol-3-phosphate biosynthetic process (IBA); phosphatidylinositol-mediated signaling (IEA)
GO component: cytosol (TAS); phosphatidylinositol 3-kinase complex (IBA); plasma membrane (IBA)
Domains: Armadillo-type fold; C2 domain; Phosphatidylinositol 3-/4-kinase, catalytic domain; Phosphatidylinositol 3-kinase Ras-binding (PI3K RBD) domain; Phosphatidylinositol 3-kinase adaptor-binding (PI3K ABD) domain; Phosphatidylinositol 3-kinase, C2 domain; Phosphatidylinositol 3/4-kinase, conserved site; Phosphatidylinositol Kinase; Phosphoinositide 3-kinase, accessory (PIK) domain; Protein kinase-like domain; Ubiquitin-related domain